beta-thujene synthase
EC 4.2.3.177
Class: Lyases > Carbon-oxygen lyases > Acting on phosphates
Systematic name: geranyl-diphosphate diphosphate-lyase (cyclizing, beta-thujene-forming)
Also called: CoTPS1

Reaction:
  geranyl diphosphate = beta-thujene + diphosphate

Reactions in KEGG:
  Geranyl diphosphate <=> beta-Thujene + Diphosphate (R11842)

Substrates:
  geranyl diphosphate

Products:
  beta-thujene; diphosphate

Comment:
  Isolated from the plant Cananga odorata var. fruticosa (ylang ylang). The enzyme forms roughly equal proportions of beta-thujene, sabinene, beta-pinene and alpha-terpinene see EC 4.2.3.109/EC 4.2.3.110 sabinene synthase, EC 4.2.3.120/EC 4.2.3.122 beta-pinene synthase, EC 4.2.3.115 alpha-terpinene synthase.

History:
  EC 4.2.3.177 created 2017

References:
  Jin J et al. The floral transcriptome of ylang ylang (Cananga odorata var. fruticosa) uncovers biosynthetic pathways for volatile organic compounds and a multifunctional and novel sesquiterpene synthase. J Exp Bot 66:3959-75 (2015) PMID:25956881
